Cell division control protein 42 homolog with GTP (Cell division control protein 42 homolog, CDC42, UniProt P60953)

Organism: Homo sapiens
Cofactors: Guanosine triphosphate

Function:
Plasma membrane-associated small GTPase which cycles between an active GTP-bound and an inactive GDP-bound state. In active state binds to a variety of effector proteins to regulate cellular responses. Involved in epithelial cell polarization processes. Causes the formation of thin, actin-rich surface projections called filopodia

Reactions catalysed:
Mitogen-activated protein kinase kinase kinase 1 => Mitogen-activated protein kinase kinase kinase 1 + Phosphate
Dual specificity mitogen-activated protein kinase kinase 6 => Dual specificity mitogen-activated protein kinase kinase 6 + Phosphate
Ribosomal protein S6 kinase alpha-1 => Ribosomal protein S6 kinase alpha-1 + Phosphate

Reactions it takes part in:
Cell division control protein 42 homolog with GDP + Guanosine triphosphate => Cell division control protein 42 homolog with GTP + Guanosine diphosphate; catalysed by Rho guanine nucleotide exchange factor 7 with phosphate
Cell division control protein 42 homolog with GTP + Mitogen-activated protein kinase kinase kinase 4 => Mitogen-activated protein kinase kinase kinase 4 + Cell division control protein 42 homolog with GTP
Cell division control protein 42 homolog with GTP + Serine/threonine-protein kinase PAK 1 => Cell division control protein 42 homolog with GTP + Serine/threonine-protein kinase PAK 1
Cell division control protein 42 homolog with GTP + Partitioning defective 6 homolog alpha + Protein kinase C zeta type => Cell division control protein 42 homolog with GTP + Partitioning defective 6 homolog alpha + Protein kinase C zeta type
RalA-binding protein 1 => Cell division control protein 42 homolog with GTP + Ras-related C3 botulinum toxin substrate 1